Organism: Mus musculus

Receptors in cell-cell communication lists:
Cd44 (CD44 antigen): listed by Cain 2020, CellTalkDB, ConnectomeDB2025, LIANA mouse consensus, Skelly 2018; inferred from the human pair; PMID 22216242
A2APM2: listed by OmniPath ligrecextra; PMID 22216242

Ligand: Vim
Protein name: Vimentin